MC2R: pathway-derived functional interactions
Reactome functional interaction network. Organism: Homo sapiens.

- MC2R is acted on by [catalysis, same complex, shared input] GNAS, GNB1, GNG2.
- MC2R is acted on by [catalysis, shared input] ADORA2B.
- MC2R is functionally linked, without direction, to [same complex, shared input] POMC.